Organism: Homo sapiens
Source: CORUM
Cell line: human SNX expressed in COS7 cells
Purification: coimmunoprecipitation; western blot
Reference: PMID 9819414

Subunits (2):
- SNX1 (sorting nexin 1): Sorting nexin-1
- TFRC (transferrin receptor): Transferrin receptor protein 1

Complex: SNX1A-TFRC complex
Only SNX1 and SNX1A coimmunoprecipitated with endogenous transferrin receptors. Association between endogenous transferrin receptors and SNX2, SNX3, or SNX4 were not detected. SNX1A (457 aa) is a splice variant/isoform of SNX1 (522 aa);
Functions: transferrin receptor activity; transferrin receptor binding
